Training Signaling Pathway Maps to Biochemical Data with Constrained Fuzzy Logic: Quantitative Analysis of Liver Cell Responses to Inflammatory Stimuli
Training Signaling Pathway Maps to Biochemical Data with Constrained Fuzzy Logic: Quantitative Analysis of Liver Cell Responses to Inflammatory Stimuli. Melody K. Morris, et al. PLoS Comput Biol. 2011 Mar;7(3):e1001099. PMC3048376, F9

A dataset describing release of five cytokines after three hours under conditions identical to those under which protein phosphorylation was measured was combined with the phospho-protein dataset. PKN2D was further extended to include links from protein signals that occupied unique principle component space () to nodes of cytokine release after three hours. Training this network to the data indicated that the growth and survival pathways were not needed to describe cytokine release. Thus, the PKN was revised to link only Stat3, NFκB, c-Jun, and Hsp27 to the cytokine release nodes, and this PKN was trained to the experimental dataset of both cytokine release and protein phosphorylation. In contrast to the cFL models describing only signaling activation, we found that the family of 141 cFL models fit the cytokine response data with a wider distribution of MSE. The resultant sub-family of seven filtered cFL models that fit the data with a MSE less than the average plus one standard deviation of the family MSE is shown. Nodes represent proteins that were either ligand stimulations (green), inhibited (orange), phosphorylation states measured (blue), cytokine secretion measured (yellow) or could not be removed without introducing potential logical inconsistency (white). The grey/black intensity scale of the gates corresponds to the proportion of individual models within the family that include that gate. The graph of the cFL models was generated by a CellNOpt routine using the graphviz visualization engine (www.graphviz.org) followed by manual annotation in Adobe Illustrator.

Possible Homo sapiens genes, matched automatically to the figure's text: IL10, IGF1, TGFA, IL6, TRAF6, STAT3, MTOR, IL4, IFNG, IL1B
